Organism: Shouchella clausii (strain KSM-K16) (Alkalihalobacillus clausii)

Sub-pathway: heme O from protoheme
Step 1 of 1: Protoheme IX farnesyltransferase, gene ctaB (ABC2902), UniProt Q5WDX4, EC 2.5.1.141
  heme b + (2E,6E)-farnesyl diphosphate + H2O = Fe(II)-heme o + diphosphate [RHEA:28070]
  Location: Cell membrane; Multi-pass membrane protein
  Function: Converts heme B (protoheme IX) to heme O by substitution of the vinyl group on carbon 2 of heme B porphyrin ring with a hydroxyethyl farnesyl side group.
  Evidence for the pathway: by sequence model

Pathway: heme O biosynthesis (porphyrin-containing compound metabolism) in Shouchella clausii (strain KSM-K16) (Alkalihalobacillus clausii).
